ModelSEED biochemistry: EC 3.5.1 (part 1 of 3)

367 reactions.

rxn00200 | 2-oxoglutaramate amidohydrolase | H2O + 2-Oxoglutaramate <=> NH3 + 2-Oxoglutarate | EC 3.5.1.-, 3.5.1.111, 3.5.1.3; dG'0 -1.8 +/- 0.6 kcal/mol (eQuilibrator); KEGG R00269; MetaCyc RXN-13072; Rhea 32963, 32964, 32965, 32966; also called 2-ketoglutaramate amidase
rxn00254 | 2-oxosuccinamate amidohydrolase | H2O + 2-Oxosuccinamate => NH3 + Oxaloacetate | EC 3.5.1.-, 3.5.1.3; dG'0 -5.5 +/- 0.7 kcal/mol (eQuilibrator); KEGG R00348; MetaCyc L-OXOACET-RXN, RXN-6562; Rhea 59412, 59413, 59414, 59415
rxn01404 | gamma-L-glutamyl-L-cysteinyl-glycine:spermidine amidase | H2O + Glutathionylspermidine <=> GSH + Spermidine | EC 3.5.1.-, 3.5.1.78; dG'0 -2.7 +/- 0.6 kcal/mol (eQuilibrator); KEGG R01918; MetaCyc GSPAMID-RXN; BiGG GSPMDA; Rhea 17173, 17174, 17175, 17176; also called Glutathionylspermidine amidase; glutathionylspermidine amidase; glutathionylspermidine amidohydrolase (spermidine-forming)
rxn01632 | 5-Acetamidopentanoate amidohydrolase | H2O + 5-Acetamidopentanoate <=> Acetate + 5-Aminopentanoate | EC 3.5.1.-, 3.5.1.63; dG'0 -1.5 +/- 0.5 kcal/mol (eQuilibrator); KEGG R02276; MetaCyc AMVAL-RXN; Rhea 42512, 42513, 42514, 42515
rxn04660 | RXN-5185.c | H2O + N2-Acetyl-L-lysine <=> Acetate + L-Lysine | EC 3.5.1.-; dG'0 -2.4 +/- 0.6 kcal/mol (eQuilibrator); KEGG R06845; MetaCyc RXN-5185; Rhea 28598, 28599, 28600, 28601
rxn04749 | R06940 | H2O + N-Cyclohexylformamide => Formate + Cyclohexanamine | EC 3.5.1.-; KEGG R06940
rxn06761 | rxn06761 | H2O + phosphoribulosylformimino-AICAR-phosphate <=> AICAR + 5'-Phospho-D-1-ribulosylformimine | EC 3.5.1.-; not balanced as written (CPDFORMERROR)
rxn07477 | 4-deoxy-4-formamido-L-arabinose-phosphoundecaprenol amidohydrolase | H2O + Undecaprenyl phosphate alpha-L-Ara4FN => Formate + Undecaprenyl phosphate alpha-L-Ara4N | EC 3.5.1.-; KEGG R07662; MetaCyc RXN0-5409; Rhea 27734, 27735, 27736, 27737
rxn07596 | R07782 | H2O + H+ + 3,5-Dibromo-4-hydroxybenzamide => NH3 + 3,5-Dibromo-4-hydroxybenzoate | EC 3.5.1.-; KEGG R07782
rxn11777 | R08249 | H2O + N-Acetylisoniazid <=> H+ + Isonicotinic acid + Acetylhydrazine | EC 3.5.1.-; KEGG R08249
rxn12040 | glutathione:glutathionylspermidine amidase | H2O + TSH <=> GSH + Glutathionylspermidine | EC 3.5.1.-; dG'0 -2.3 +/- 0.6 kcal/mol (eQuilibrator); KEGG R08350
rxn12041 | glutathione:glutathionylaminopropylcadaverine amidase | H2O + Homotrypanothione <=> GSH + Glutathionylaminopropylcadaverine | EC 3.5.1.-; dG'0 -2.3 +/- 0.6 kcal/mol (eQuilibrator); KEGG R08351
rxn15849 | 2'-N-acetylparomamine acetylhydrolase | H2O + 2'-N-Acetylparomamine => Acetate + H+ + Paromamine | EC 3.5.1.-, 3.5.1.112; KEGG R08895; MetaCyc RXN-13123; Rhea 34031, 34032, 34033, 34034; also called 2'-N-acetylparomamine amidohydrolase; 2'-N-acetylparomamine deacetylase; 2'-N-acetylparomamine hydrolase (acetate-forming); paromanine synthase
rxn15855 | 2'''-N-acetyl-6'''-deamino-6'''-hydroxyneomycin C acetylhydrolase | H2O + 2'''-N-Acetyl-6'''-deamino-6'''-hydroxyneomycin C => Acetate + H+ + 6'''-Deamino-6'''-hydroxyneomycin C | EC 3.5.1.-, 3.5.1.113; KEGG R08901; MetaCyc RXN-13177; Rhea 34051, 34052, 34053, 34054; also called 2'''-N-acetyl-6'''-deamino-6'''-hydroxyneomycin-C amidohydrolase; 2'''-acetyl-6'''-hydroxyneomycin C deacetylase; 2'''-acetyl-6'''-hydroxyneomycin-C hydrolase (acetate-forming)
rxn16621 | LysW-gamma-L-lysine carboxypeptidase | H2O + LysW-gamma-L-lysine <=> L-Lysine + alpha-Aminoadipate carrier protein LysW | EC 3.5.1.ai; KEGG R09779; MetaCyc RXN-5185
rxn16642 | N2-acetyl-L-2,4-diaminobutanoate amidohydrolase | H2O + N-alpha-Acetyl-L-2,4-diaminobutyrate <=> Acetate + L-2,4-Diaminobutyrate | EC 3.5.1.-, 3.5.1.125; dG'0 -3.3 +/- 0.6 kcal/mol (eQuilibrator); KEGG R09801; MetaCyc RXN-18396; Rhea 40951, 40952, 40953, 40954
rxn16794 | (Z)-3-ureidoacrylate-peracid amidohydrolase | H2O + (Z)-3-Ureidoacrylate peracid <=> H+ + Carbamate + (Z)-3-Peroxyaminoacrylate | EC 3.5.1.-, 3.5.1.110; KEGG R09947; MetaCyc RXN0-6460; also called peroxyureidoacrylate/ureidoacrylate amidohydrolase
rxn16796 | (Z)-2-methylureidoacrylate-peracid amidohydrolase | H2O + (Z)-2-Methylureidoacrylate peracid <=> H+ + Carbamate + (Z)-2-Methylperoxyaminoacrylate | EC 3.5.1.-, 3.5.1.110; KEGG R09949; MetaCyc RXN-12896
rxn16829 | R09983 | NH3 + 3-Oxopropanoate => H2O + H+ + Aminoacrylate | EC 3.5.1.-; KEGG R09983; MetaCyc RXN0-6452; Rhea 34947, 34948, 34949, 34950
rxn19922 | ILEDEAMINE-RXN.c | H2O + L-Isoleucine => NH3 + 2 H+ + 3MOP | EC 3.5.1.-; dG'0 -6.0 +/- 1.2 kcal/mol (Group contribution); MetaCyc ILEDEAMINE-RXN; not balanced as written (CI:2)
rxn20013 | L-OXOACET-RXN.c | H2O + 2-Oxosuccinamate => NH3 + Oxaloacetate | EC 3.5.1.-, 3.5.1.3; dG'0 -5.5 +/- 0.7 kcal/mol (eQuilibrator); KEGG R00348; MetaCyc L-OXOACET-RXN, RXN-6562; Rhea 59412, 59413, 59414, 59415; also called 2-Oxosuccinamate amidohydrolase; 2-oxosuccinamate amidohydrolase; obsolete duplicate of rxn00254, rxn24177
rxn20640 | PYRAZIN-RXN.c | H2O + Pyrazinamide => NH3 + Pyrazinoic acid | EC 3.5.1.-, 3.5.1.4; dG'0 -3.3 +/- 0.6 kcal/mol (eQuilibrator); MetaCyc PYRAZIN-RXN; Rhea 35063, 35064, 35065, 35066
rxn22985 | N,N'-diacetylchitobiose deacetylase (nonreducing end) | H2O + Chitobiose <=> Acetate + 2-acetamido-4-O-(2-amino-2-deoxy-beta-D-glucopyranosyl)-2-deoxy-D-glucose | EC 3.5.1.-; dG'0 -3.5 +/- 0.6 kcal/mol (eQuilibrator); MetaCyc RXN-12543; Rhea 62168, 62169, 62170, 62171
rxn22986 | N,N'-diacetylchitobiose deacetylase (nonreducing end) | H2O + Chitobiose <=> Acetate + 2-acetamido-4-O-(2-amino-2-deoxy-beta-D-glucopyranosyl)-2-deoxy-D-glucose | EC 3.5.1.-; dG'0 -3.5 +/- 0.6 kcal/mol (eQuilibrator); MetaCyc RXN-12543; Rhea 62168, 62169, 62170, 62171; obsolete duplicate of rxn22985
rxn23044 | formylaminopyrimidine deformylase | H2O + N-Formyl-4-amino-5-aminomethyl-2-methylpyrimidine => Formate + 4-Amino-5-aminomethyl-2-methylpyrimidine | EC 3.5.1.-; MetaCyc RXN-12612; Rhea 46212, 46213, 46214, 46215
rxn23059 | 4-O-(N-acetyl-beta-D-glucosaminyl)-D-glucosamine deacetylase | H2O + 2-(acetylamino)-4-O-(2-amino-2-deoxy-beta-D-glucopyranosyl)-2-deoxy-beta-D-glucopyranose <=> Acetate + 2-amino-4-O-(2-amino-2-deoxy-beta-D-glucopyranosyl)-2-deoxy-beta-D-glucopyranose | EC 3.5.1.-; dG'0 -3.7 +/- 0.6 kcal/mol (eQuilibrator); MetaCyc RXN-12628
rxn23099 | chitotriose deacetylase | H2O + chitotriose <=> Acetate + N,N''-diacetylchitotriose | EC 3.5.1.-; dG'0 -3.4 +/- 0.6 kcal/mol (eQuilibrator); MetaCyc RXN-12679
rxn23100 | chitotriose deacetylase | H2O + chitotriose <=> Acetate + N,N''-diacetylchitotriose | EC 3.5.1.-; dG'0 -3.4 +/- 0.6 kcal/mol (eQuilibrator); MetaCyc RXN-12679; obsolete duplicate of rxn23099
rxn23330 | lipoamidase | H2O + Lipoyl-Protein-N6-lipoyllysine <=> (R)-Lipoic acid + Lipoyl-Protein | EC 3.5.1.-; MetaCyc RXN-13031; not balanced as written (CPDFORMERROR)
rxn23354 | 4-methylaminobutanoate hydrolase | H2O + 4-Methylaminobutyrate => 2 H+ + Methanamine + 4-Oxobutanoate | EC 3.5.1.-; MetaCyc RXN-13065; not balanced as written (CI:2)
rxn23361 | 2-ketoglutaramate amidase | H2O + 2-Oxoglutaramate <=> NH3 + 2-Oxoglutarate | EC 3.5.1.-, 3.5.1.111, 3.5.1.3; dG'0 -1.8 +/- 0.6 kcal/mol (eQuilibrator); KEGG R00269; MetaCyc RXN-13072; Rhea 32963, 32964, 32965, 32966; also called 2-Oxoglutaramate amidohydrolase; 2-oxoglutaramate amidohydrolase; obsolete duplicate of rxn00200, rxn31885
rxn23470 | 2'''-acetyl-6'''-hydroxyparomomycin deacetylase | H2O + 2'''-acetyl-6'''-hydroxyparomomycin => Acetate + H+ + 6'''-hydroxyparomomycin | EC 3.5.1.-; MetaCyc RXN-13210
rxn23826 | IAA-Ala conjugate hydrolase | H2O + IAA-Ala <=> L-Alanine + Indoleacetate | EC 3.5.1.-, 3.5.1.M7; dG'0 -2.1 +/- 0.6 kcal/mol (eQuilibrator); MetaCyc RXN-2981; also called RXN-2944
rxn23827 | IAA-Ala conjugate hydrolase | H2O + IAA-Ala <=> L-Alanine + Indoleacetate | EC 3.5.1.-, 3.5.1.M7; dG'0 -2.1 +/- 0.6 kcal/mol (eQuilibrator); MetaCyc RXN-2981; also called RXN-2944; obsolete duplicate of rxn23826, rxn30811
rxn23828 | IAA-Leu conjugate hydrolase | H2O + IAA-Leu <=> L-Leucine + Indoleacetate | EC 3.5.1.-; MetaCyc RXN-2982; also called RXN-2945
rxn23829 | IAA-Leu conjugate hydrolase | H2O + IAA-Leu <=> L-Leucine + Indoleacetate | EC 3.5.1.-; MetaCyc RXN-2982; also called RXN-2945; obsolete duplicate of rxn23828, rxn30812
rxn24177 | RXN-6562.c | H2O + 2-Oxosuccinamate => NH3 + Oxaloacetate | EC 3.5.1.-, 3.5.1.3; dG'0 -5.5 +/- 0.7 kcal/mol (eQuilibrator); KEGG R00348; MetaCyc L-OXOACET-RXN, RXN-6562; Rhea 59412, 59413, 59414, 59415; also called 2-Oxosuccinamate amidohydrolase; 2-oxosuccinamate amidohydrolase; obsolete duplicate of rxn00254, rxn20013
rxn25201 | RXN-8871.c | H2O + 4-Coumarate <=> Acetate + p-Hydroxybenzaldehyde | EC 3.5.1.-; dG'0 -0.4 +/- 0.4 kcal/mol (eQuilibrator); MetaCyc RXN-8871
rxn25355 | RXN-9077.c | H2O + IAA-Asp-N-Glc <=> L-Aspartate + IAA-N-Glc | EC 3.5.1.-; dG'0 -0.9 +/- 0.7 kcal/mol (eQuilibrator); MetaCyc RXN-9077
rxn25356 | RXN-9078.c | H2O + IAA-Glu-N-Glc <=> L-Glutamate + IAA-N-Glc | EC 3.5.1.-; dG'0 -3.1 +/- 0.7 kcal/mol (eQuilibrator); MetaCyc RXN-9078
rxn25636 | oxalate aminohydrolase | H2O + Oxamate <=> NH3 + Oxalate | EC 3.5.1.-, 3.5.1.126; MetaCyc RXN-9509; Rhea 51512, 51513, 51514, 51515
rxn26090 | RXN0-5040.c | H2O + 4-aminobenzoyl-glutamate <=> L-Glutamate + ABEE | EC 3.5.1.-; dG'0 -1.8 +/- 0.6 kcal/mol (eQuilibrator); MetaCyc RXN0-5040
rxn27755 | CHEBTAPD-RXN.c | H2O + TAP-GLN <=> NH3 + TAP-GLU | EC 3.5.1.-; not balanced as written (CPDFORMERROR)
rxn27756 | CHEBTARD-RXN.c | H2O + TAR-GLN <=> NH3 + TAR-GLU | EC 3.5.1.-; not balanced as written (CPDFORMERROR)
rxn27757 | CHEBTRGD-RXN.c | H2O + TRG-GLN <=> NH3 + TRG-GLU | EC 3.5.1.-; not balanced as written (CPDFORMERROR)
rxn27758 | CHEBTSRD-RXN.c | H2O + TSR-GLN <=> NH3 + TSR-GLU | EC 3.5.1.-; not balanced as written (CPDFORMERROR)
rxn30811 | RXN-2944 | L-Alanine + Indoleacetate <=> H2O + IAA-Ala | EC 3.5.1.-, 3.5.1.M7; dG'0 2.1 +/- 0.6 kcal/mol (eQuilibrator); MetaCyc RXN-2981; also called IAA-Ala conjugate hydrolase; obsolete duplicate of rxn23826, rxn23827
rxn30812 | RXN-2945 | L-Leucine + Indoleacetate <=> H2O + IAA-Leu | EC 3.5.1.-; MetaCyc RXN-2982; also called IAA-Leu conjugate hydrolase; obsolete duplicate of rxn23828, rxn23829
rxn31885 | 2-Oxoglutaramate amidohydrolase | H2O + 2-Oxoglutaramate <=> NH3 + 2-Oxoglutarate | EC 3.5.1.-, 3.5.1.111, 3.5.1.3; dG'0 -1.8 +/- 0.6 kcal/mol (eQuilibrator); KEGG R00269; MetaCyc RXN-13072; Rhea 32963, 32964, 32965, 32966; also called 2-ketoglutaramate amidase; obsolete duplicate of rxn00200, rxn23361
rxn33329 | - | H2O + 4-Coumarate <=> Acetate + p-Hydroxybenzaldehyde | EC 3.5.1.-; dG'0 -0.4 +/- 0.4 kcal/mol (eQuilibrator); MetaCyc RXN-8871; obsolete duplicate of rxn25201
rxn40799 | unnamed reaction | H2O + echinocandin B <=> H+ + Linoleate + echinocandin B nucleus | EC 3.5.1.-; MetaCyc RXN-16523
rxn42034 | unnamed reaction | H2O + GlcNAc-N-acetyl-tunicaminyl-uracil <=> Acetate + GlcNAc-tunicaminyl-uracil | EC 3.5.1.M4; dG'0 -3.3 +/- 0.6 kcal/mol (eQuilibrator); MetaCyc RXN-18073
rxn43880 | unnamed reaction | H2O + Nalpha-(3-hydroxy-3-methylhexanoyl)-L-glutamine <=> L-Glutamine + 3-hydroxy-3-methylhexanoate | EC 3.5.1.ah; MetaCyc RXN-19540; Rhea 60036, 60037, 60038, 60039
rxn00342 | L-Asparagine amidohydrolase | H2O + L-Asparagine <=> NH3 + L-Aspartate | EC 3.5.1.1, 3.5.1.38; KEGG R00485; MetaCyc ASPARAGHYD-RXN; BiGG ASNN, ASNNe, ASNNpp, ASP1, ASP31, ASP32; Rhea 21016, 21017, 21018, 21019; also called L-asparaginase; L-asparaginase 1; alpha-asparaginase; asparaginase
rxn07056 | R06134 | H2O + H+ + Amide <=> NH3 + Carboxylic acid | EC 3.5.1.1, 3.5.1.12, 3.5.1.19, 3.5.1.2, 3.5.1.20, 3.5.1.29, 3.5.1.3, 3.5.1.30, 3.5.1.35, 3.5.1.38, 3.5.1.4, 3.5.1.42, 3.5.1.43, 3.5.1.44, 3.5.1.5, 3.5.1.6; KEGG R06134; Rhea 12020, 12021, 12022, 12023, 63032, 63033
rxn19208 | L-asparaginase | H2O + L-Asparagine <=> NH3 + L-Aspartate | EC 3.5.1.1, 3.5.1.38; KEGG R00485; MetaCyc ASPARAGHYD-RXN; BiGG ASNN, ASNNe, ASNNpp, ASP1, ASP31, ASP32; Rhea 21016, 21017, 21018, 21019; also called L-Asparagine amidohydrolase; L-asparaginase 1; L-asparagine amidohydrolase; alpha-asparaginase; obsolete duplicate of rxn00342, rxn29950, rxn29992, rxn30353, rxn30618, rxn34558
rxn29950 | L-asparaginase | H2O + L-Asparagine <=> NH3 + L-Aspartate | EC 3.5.1.1, 3.5.1.38; KEGG R00485; MetaCyc ASPARAGHYD-RXN; BiGG ASNN, ASNNe, ASNNpp, ASP1, ASP31, ASP32; Rhea 21016, 21017, 21018, 21019; also called L-Asparagine amidohydrolase; L-asparaginase 1; L-asparagine amidohydrolase; alpha-asparaginase; obsolete duplicate of rxn00342, rxn19208, rxn29992, rxn30353, rxn30618, rxn34558
rxn29992 | L-asparaginase | H2O + L-Asparagine <=> NH3 + L-Aspartate | EC 3.5.1.1, 3.5.1.38; KEGG R00485; MetaCyc ASPARAGHYD-RXN; BiGG ASNN, ASNNe, ASNNpp, ASP1, ASP31, ASP32; Rhea 21016, 21017, 21018, 21019; also called L-Asparagine amidohydrolase; L-asparaginase 1; L-asparagine amidohydrolase; alpha-asparaginase; obsolete duplicate of rxn00342, rxn19208, rxn29950, rxn30353, rxn30618, rxn34558
rxn30353 | L-asparaginase, extracellular | H2O + L-Asparagine <=> NH3 + L-Aspartate | EC 3.5.1.1, 3.5.1.38; KEGG R00485; MetaCyc ASPARAGHYD-RXN; BiGG ASNN, ASNNe, ASNNpp, ASP1, ASP31, ASP32; Rhea 21016, 21017, 21018, 21019; also called L-Asparagine amidohydrolase; L-asparaginase; L-asparaginase 1; L-asparagine amidohydrolase; obsolete duplicate of rxn00342, rxn19208, rxn29950, rxn29992, rxn30618, rxn34558
rxn30618 | ASPARAGHYD-RXN | H2O + L-Asparagine <=> NH3 + L-Aspartate | EC 3.5.1.1, 3.5.1.38; KEGG R00485; MetaCyc ASPARAGHYD-RXN; BiGG ASNN, ASNNe, ASNNpp, ASP1, ASP31, ASP32; Rhea 21016, 21017, 21018, 21019; also called L-Asparagine amidohydrolase; L-asparaginase; L-asparaginase 1; L-asparagine amidohydrolase; obsolete duplicate of rxn00342, rxn19208, rxn29950, rxn29992, rxn30353, rxn34558
rxn33950 | Asparaginase | H2O + Asparagine => NH3 + Aspartate | EC 3.5.1.1; dG'0 -4.5 +/- 0.6 kcal/mol (eQuilibrator)
rxn34558 | asparaginase | H2O + L-Asparagine <=> NH3 + L-Aspartate | EC 3.5.1.1, 3.5.1.38; KEGG R00485; MetaCyc ASPARAGHYD-RXN; BiGG ASNN, ASNNe, ASNNpp, ASP1, ASP31, ASP32; Rhea 21016, 21017, 21018, 21019; also called L-Asparagine amidohydrolase; L-asparaginase; L-asparaginase 1; L-asparagine amidohydrolase; obsolete duplicate of rxn00342, rxn19208, rxn29950, rxn29992, rxn30353, rxn30618
rxn00189 | L-Glutamine amidohydrolase | H2O + L-Glutamine => NH3 + L-Glutamate | EC 3.5.1.2, 3.5.1.38, 6.3.5.4, 6.3.5.5; dG'0 -4.0 +/- 0.0 kcal/mol (openTECR); KEGG R00256; MetaCyc GLUTAMIN-RXN, GLUTAMINASE-ASPARAGIN-ASE-RXN; BiGG GLUN, GLUNpp, U42, U43; Rhea 15889, 15890, 15891, 15892; also called Glutaminase A; L-glutaminase; glutaminase; glutaminase I
rxn01153 | D-Glutamine amidohydrolase | H2O + D-Glutamine => NH3 + D-Glutamate | EC 3.5.1.2, 3.5.1.35, 3.5.1.38; dG'0 -4.0 +/- 0.0 kcal/mol (openTECR); KEGG R01579; MetaCyc D-GLUTAMINASE-RXN; Rhea 22840, 22841, 22842, 22843; also called D-glutaminase
rxn19831 | L-glutaminase | H2O + L-Glutamine => NH3 + L-Glutamate | EC 3.5.1.2, 3.5.1.38, 6.3.5.4, 6.3.5.5; dG'0 -4.0 +/- 0.0 kcal/mol (openTECR); KEGG R00256; MetaCyc GLUTAMIN-RXN, GLUTAMINASE-ASPARAGIN-ASE-RXN; BiGG GLUN, GLUNpp, U42, U43; Rhea 15889, 15890, 15891, 15892; also called Glutaminase A; L-Glutamine amidohydrolase; L-glutamine amidohydrolase; glutaminase; obsolete duplicate of rxn00189, rxn29962, rxn30024, rxn30680, rxn34787
rxn29962 | glutaminase | H2O + L-Glutamine => NH3 + L-Glutamate | EC 3.5.1.2, 3.5.1.38, 6.3.5.4, 6.3.5.5; dG'0 -4.0 +/- 0.0 kcal/mol (openTECR); KEGG R00256; MetaCyc GLUTAMIN-RXN, GLUTAMINASE-ASPARAGIN-ASE-RXN; BiGG GLUN, GLUNpp, U42, U43; Rhea 15889, 15890, 15891, 15892; also called Glutaminase A; L-Glutamine amidohydrolase; L-glutaminase; L-glutamine amidohydrolase; obsolete duplicate of rxn00189, rxn19831, rxn30024, rxn30680, rxn34787
rxn30024 | glutaminase | H2O + L-Glutamine => NH3 + L-Glutamate | EC 3.5.1.2, 3.5.1.38, 6.3.5.4, 6.3.5.5; dG'0 -4.0 +/- 0.0 kcal/mol (openTECR); KEGG R00256; MetaCyc GLUTAMIN-RXN, GLUTAMINASE-ASPARAGIN-ASE-RXN; BiGG GLUN, GLUNpp, U42, U43; Rhea 15889, 15890, 15891, 15892; also called Glutaminase A; L-Glutamine amidohydrolase; L-glutaminase; L-glutamine amidohydrolase; obsolete duplicate of rxn00189, rxn19831, rxn29962, rxn30680, rxn34787
rxn30680 | GLUTAMIN-RXN | H2O + L-Glutamine => NH3 + L-Glutamate | EC 3.5.1.2, 3.5.1.38, 6.3.5.4, 6.3.5.5; dG'0 -4.0 +/- 0.0 kcal/mol (openTECR); KEGG R00256; MetaCyc GLUTAMIN-RXN, GLUTAMINASE-ASPARAGIN-ASE-RXN; BiGG GLUN, GLUNpp, U42, U43; Rhea 15889, 15890, 15891, 15892; also called Glutaminase A; L-Glutamine amidohydrolase; L-glutaminase; L-glutamine amidohydrolase; obsolete duplicate of rxn00189, rxn19831, rxn29962, rxn30024, rxn34787
rxn34787 | glutaminase | H2O + L-Glutamine => NH3 + L-Glutamate | EC 3.5.1.2, 3.5.1.38, 6.3.5.4, 6.3.5.5; dG'0 -4.0 +/- 0.0 kcal/mol (openTECR); KEGG R00256; MetaCyc GLUTAMIN-RXN, GLUTAMINASE-ASPARAGIN-ASE-RXN; BiGG GLUN, GLUNpp, U42, U43; Rhea 15889, 15890, 15891, 15892; also called Glutaminase A; L-Glutamine amidohydrolase; L-glutaminase; L-glutamine amidohydrolase; obsolete duplicate of rxn00189, rxn19831, rxn29962, rxn30024, rxn30680
rxn06489 | Monoamide of a dicarboxylic acid amidohydrolase | H2O + Monoamide of a dicarboxylic acid <=> NH3 + Dicarboxylate | EC 3.5.1.3; KEGG R03804
rxn20492 | omega-amidodicarboxylate amidohydrolase | H2O + DICARBOXYLIC-ACID-MONOAMIDES <=> NH3 + dicarboxylate | EC 3.5.1.3; MetaCyc OMEGA-AMIDASE-RXN; also called alpha-keto acid-omega-amidase; omega-amidase; not balanced as written (CPDFORMERROR)
rxn00231 | Acetamide amidohydrolase | H2O + Acetamide => NH3 + Acetate | EC 3.5.1.4; dG'0 -4.9 +/- 0.6 kcal/mol (eQuilibrator); KEGG R00321; MetaCyc RXN-14728; BiGG AMID4; Rhea 45048, 45049, 45050, 45051
rxn01843 | 2-phenylacetamide amidohydrolase | NH3 + PACT => H2O + H+ + 2-Phenylacetamide | EC 3.5.1.4; dG'0 -12.4 +/- 0.7 kcal/mol (eQuilibrator); KEGG R02540; MetaCyc RXN-12492; BiGG AMD2_2, AMID2; also called Probable amidase; amidase
rxn02222 | Indole-3-acetamide amidohydrolase | H2O + Indole-3-acetamide => NH3 + Indoleacetate | EC 3.5.1.4; dG'0 -3.3 +/- 0.6 kcal/mol (eQuilibrator); KEGG R03096; MetaCyc RXNN-404; BiGG AMD2_3, AMID3; Rhea 34371, 34372, 34373, 34374; also called Probable amidase; amidase; indole acetamide hydrolase
rxn02275 | 4-Guanidinobutanamide amidohydrolase | H2O + 4-Guanidinobutanamide <=> NH3 + 4-Guanidinobutanoate | EC 3.5.1.4; dG'0 -2.9 +/- 0.6 kcal/mol (eQuilibrator); KEGG R03180; MetaCyc GUANIDINOBUTANAMIDE-NH3-RXN; BiGG AMD2_1, AMID, YMR293C; Rhea 34375, 34376, 34377, 34378; also called Probable amidase; amidase
rxn03839 | R05551 | H2O + Acrylamide => NH3 + Acrylate | EC 3.5.1.4; dG'0 -2.0 +/- 0.6 kcal/mol (eQuilibrator); KEGG R05551; MetaCyc R311-RXN; BiGG AMID5; Rhea 34367, 34368, 34369, 34370; also called Acrylamidase; Amidase
rxn03869 | Acylamide aminohydrolase | H2O + Benzamide => NH3 + Benzoate | EC 3.5.1.4; dG'0 -3.3 +/- 0.6 kcal/mol (eQuilibrator); KEGG R05590
rxn06522 | Monocarboxylic acid amide amidohydrolase | H2O + H+ + Monocarboxylic acid amide <=> NH3 + Carboxylic acid | EC 3.5.1.4; KEGG R03909
rxn19150 | fatty acylamidase | H2O + H+ + Monocarboxylic-Acid-Amides <=> NH3 + Monocarboxylates | EC 3.5.1.4; MetaCyc AMIDASE-RXN; also called Acylamide amidohydrolase AmiE; N-acetylaminohydrolase; N-acetylaminohydrolase (ambiguous); acylamidase
rxn30088 | Probable amidase | NH3 + PACT => H2O + H+ + 2-Phenylacetamide | EC 3.5.1.4; dG'0 -12.4 +/- 0.7 kcal/mol (eQuilibrator); KEGG R02540; MetaCyc RXN-12492; BiGG AMD2_2, AMID2; also called 2-phenylacetamide amidohydrolase; amidase; obsolete duplicate of rxn01843, rxn30348, rxn32389
rxn30303 | Acetamide amidohydrolase | H2O + Acetamide => NH3 + Acetate | EC 3.5.1.4; dG'0 -4.9 +/- 0.6 kcal/mol (eQuilibrator); KEGG R00321; MetaCyc RXN-14728; BiGG AMID4; Rhea 45048, 45049, 45050, 45051; obsolete duplicate of rxn00231
rxn30347 | amidase | H2O + 4-Guanidinobutanamide <=> NH3 + 4-Guanidinobutanoate | EC 3.5.1.4; dG'0 -2.9 +/- 0.6 kcal/mol (eQuilibrator); KEGG R03180; MetaCyc GUANIDINOBUTANAMIDE-NH3-RXN; BiGG AMD2_1, AMID, YMR293C; Rhea 34375, 34376, 34377, 34378; also called 4-Guanidinobutanamide amidohydrolase; Probable amidase; obsolete duplicate of rxn02275, rxn38141, rxn38142
rxn30348 | amidase | NH3 + PACT => H2O + H+ + 2-Phenylacetamide | EC 3.5.1.4; dG'0 -12.4 +/- 0.7 kcal/mol (eQuilibrator); KEGG R02540; MetaCyc RXN-12492; BiGG AMD2_2, AMID2; also called 2-phenylacetamide amidohydrolase; Probable amidase; obsolete duplicate of rxn01843, rxn30088, rxn32389
rxn30349 | amidase | H2O + Indole-3-acetamide => NH3 + Indoleacetate | EC 3.5.1.4; dG'0 -3.3 +/- 0.6 kcal/mol (eQuilibrator); KEGG R03096; MetaCyc RXNN-404; BiGG AMD2_3, AMID3; Rhea 34371, 34372, 34373, 34374; also called Indole-3-acetamide amidohydrolase; Probable amidase; indole acetamide hydrolase; obsolete duplicate of rxn02222, rxn38701, rxn38702
rxn30760 | R311-RXN | H2O + Acrylamide => NH3 + Acrylate | EC 3.5.1.4; dG'0 -2.0 +/- 0.6 kcal/mol (eQuilibrator); KEGG R05551; MetaCyc R311-RXN; BiGG AMID5; Rhea 34367, 34368, 34369, 34370; also called Acrylamidase; Amidase; obsolete duplicate of rxn03839, rxn33770, rxn38277, rxn38278
rxn32389 | 2-phenylacetamide amidohydrolase | NH3 + PACT => H2O + H+ + 2-Phenylacetamide | EC 3.5.1.4; dG'0 -12.4 +/- 0.7 kcal/mol (eQuilibrator); KEGG R02540; MetaCyc RXN-12492; BiGG AMD2_2, AMID2; also called Probable amidase; amidase; obsolete duplicate of rxn01843, rxn30088, rxn30348
rxn33770 | Amidase | H2O + Acrylamide => NH3 + Acrylate | EC 3.5.1.4; dG'0 -2.0 +/- 0.6 kcal/mol (eQuilibrator); KEGG R05551; MetaCyc R311-RXN; BiGG AMID5; Rhea 34367, 34368, 34369, 34370; also called Acrylamidase; obsolete duplicate of rxn03839, rxn30760, rxn38277, rxn38278
rxn38038 | deaminase | H2O + H+ + Monocarboxylic-Acid-Amides <=> NH3 + Monocarboxylates | EC 3.5.1.4; MetaCyc AMIDASE-RXN; also called Acylamide amidohydrolase AmiE; N-acetylaminohydrolase; N-acetylaminohydrolase (ambiguous); acylamidase; obsolete duplicate of rxn19150, rxn38039
rxn38039 | deaminase | H2O + H+ + Monocarboxylic-Acid-Amides <=> NH3 + Monocarboxylates | EC 3.5.1.4; MetaCyc AMIDASE-RXN; also called Acylamide amidohydrolase AmiE; N-acetylaminohydrolase; N-acetylaminohydrolase (ambiguous); acylamidase; obsolete duplicate of rxn19150, rxn38038
rxn38141 | GUANIDINOBUTANAMIDE-NH3-RXN.d | H2O + 4-Guanidinobutanamide <=> NH3 + 4-Guanidinobutanoate | EC 3.5.1.4; dG'0 -2.9 +/- 0.6 kcal/mol (eQuilibrator); KEGG R03180; MetaCyc GUANIDINOBUTANAMIDE-NH3-RXN; BiGG AMD2_1, AMID, YMR293C; Rhea 34375, 34376, 34377, 34378; also called 4-Guanidinobutanamide amidohydrolase; Probable amidase; amidase; obsolete duplicate of rxn02275, rxn30347, rxn38142
rxn38142 | GUANIDINOBUTANAMIDE-NH3-RXN.e | H2O + 4-Guanidinobutanamide <=> NH3 + 4-Guanidinobutanoate | EC 3.5.1.4; dG'0 -2.9 +/- 0.6 kcal/mol (eQuilibrator); KEGG R03180; MetaCyc GUANIDINOBUTANAMIDE-NH3-RXN; BiGG AMD2_1, AMID, YMR293C; Rhea 34375, 34376, 34377, 34378; also called 4-Guanidinobutanamide amidohydrolase; Probable amidase; amidase; obsolete duplicate of rxn02275, rxn30347, rxn38141
rxn38277 | Acrylamidase | H2O + Acrylamide => NH3 + Acrylate | EC 3.5.1.4; dG'0 -2.0 +/- 0.6 kcal/mol (eQuilibrator); KEGG R05551; MetaCyc R311-RXN; BiGG AMID5; Rhea 34367, 34368, 34369, 34370; also called Amidase; obsolete duplicate of rxn03839, rxn30760, rxn33770, rxn38278
rxn38278 | Acrylamidase | H2O + Acrylamide => NH3 + Acrylate | EC 3.5.1.4; dG'0 -2.0 +/- 0.6 kcal/mol (eQuilibrator); KEGG R05551; MetaCyc R311-RXN; BiGG AMID5; Rhea 34367, 34368, 34369, 34370; also called Amidase; obsolete duplicate of rxn03839, rxn30760, rxn33770, rxn38277
rxn38701 | indole acetamide hydrolase | H2O + Indole-3-acetamide => NH3 + Indoleacetate | EC 3.5.1.4; dG'0 -3.3 +/- 0.6 kcal/mol (eQuilibrator); KEGG R03096; MetaCyc RXNN-404; BiGG AMD2_3, AMID3; Rhea 34371, 34372, 34373, 34374; also called Indole-3-acetamide amidohydrolase; Probable amidase; amidase; obsolete duplicate of rxn02222, rxn30349, rxn38702
rxn38702 | indole acetamide hydrolase | H2O + Indole-3-acetamide => NH3 + Indoleacetate | EC 3.5.1.4; dG'0 -3.3 +/- 0.6 kcal/mol (eQuilibrator); KEGG R03096; MetaCyc RXNN-404; BiGG AMD2_3, AMID3; Rhea 34371, 34372, 34373, 34374; also called Indole-3-acetamide amidohydrolase; Probable amidase; amidase; obsolete duplicate of rxn02222, rxn30349, rxn38701
rxn00101 | Urea amidohydrolase | H2O + 2 H+ + Urea => CO2 + 2 NH3 | EC 3.5.1.5; dG'0 -5.8 +/- 1.0 kcal/mol (Group contribution); KEGG R00131; MetaCyc UREASE-RXN; BiGG UREA, UREA2; Rhea 20557, 20558, 20559, 20560; also called urease
rxn30324 | Urea amidohydrolase | H2O + 2 H+ + Urea => CO2 + 2 NH3 | EC 3.5.1.5; dG'0 -5.8 +/- 1.0 kcal/mol (Group contribution); KEGG R00131; MetaCyc UREASE-RXN; BiGG UREA, UREA2; Rhea 20557, 20558, 20559, 20560; also called urease; obsolete duplicate of rxn00101
rxn00654 | N-Carbamoyl-beta-alanine amidohydrolase | H2O + 2 H+ + 3-Ureidopropanoate => CO2 + NH3 + beta-Alanine | EC 3.5.1.6; KEGG R00905; MetaCyc BETA-UREIDOPROPIONASE-RXN; BiGG UPPN; Rhea 11184, 11185, 11186, 11187; also called Beta-ureidopropionase; b-ureidopropionase; beta-ureidopropionase
rxn03188 | 3-Ureidoisobutyrate amidohydrolase | H2O + 2 H+ + 3-Ureidoisobutyrate => CO2 + NH3 + 3-Aminoisobutanoate | EC 3.5.1.6; KEGG R04666
rxn11756 | alpha-fluoro-beta-ureidopropionic acid amidohydrolase | H2O + 2 H+ + 2-Fluoro-3-ureidopropionic acid => CO2 + NH3 + alpha-Fluoro-beta-alanine | EC 3.5.1.6; KEGG R08228
rxn15489 | 3-Ureidoisobutyrate amidohydrolase | H2O + 2 H+ + 3-Ureidoisobutyrate => CO2 + NH3 + D-3-Amino-isobutanoate | EC 3.5.1.6; KEGG R04666; MetaCyc RXN-11210; Rhea 37339, 37340, 37341, 37342
rxn15490 | 3-Ureidoisobutyrate amidohydrolase | H2O + 2 H+ + 3-Ureidoisobutyrate => CO2 + NH3 + L-3-Amino-isobutyrate | EC 3.5.1.6; KEGG R04666
rxn33392 | Beta-ureidopropionase | H2O + 2 H+ + 3-Ureidopropanoate => CO2 + NH3 + beta-Alanine | EC 3.5.1.6; KEGG R00905; MetaCyc BETA-UREIDOPROPIONASE-RXN; BiGG UPPN; Rhea 11184, 11185, 11186, 11187; also called N-Carbamoyl-beta-alanine amidohydrolase; N-carbamoyl-beta-alanine amidohydrolase; b-ureidopropionase; obsolete duplicate of rxn00654, rxn34582
rxn34582 | beta-ureidopropionase | H2O + 2 H+ + 3-Ureidopropanoate => CO2 + NH3 + beta-Alanine | EC 3.5.1.6; KEGG R00905; MetaCyc BETA-UREIDOPROPIONASE-RXN; BiGG UPPN; Rhea 11184, 11185, 11186, 11187; also called N-Carbamoyl-beta-alanine amidohydrolase; N-carbamoyl-beta-alanine amidohydrolase; b-ureidopropionase; obsolete duplicate of rxn00654, rxn33392
rxn34692 | alpha-fluoro-beta-ureidopropionic acid amidohydrolase | H2O + 2 H+ + 2-Fluoro-3-ureidopropionic acid => CO2 + NH3 + alpha-Fluoro-beta-alanine | EC 3.5.1.6; KEGG R08228; obsolete duplicate of rxn11756
rxn00341 | N-Carbamoyl-L-aspartate amidohydrolase | H2O + 2 H+ + N-Carbamoyl-L-aspartate => CO2 + NH3 + L-Aspartate | EC 3.5.1.7; KEGG R00484; MetaCyc UREIDOSUCCINASE-RXN; Rhea 14365, 14366, 14367, 14368; also called ureidosuccinase
rxn00729 | N-Formylanthranilate amidohydrolase | H2O + Formylanthranilate => Formate + H+ + Anthranilate | EC 3.5.1.9; KEGG R00988
rxn01437 | N-Formyl-L-kynurenine amidohydrolase | H2O + N-Formylkynurenine => Formate + H+ + L-Kynurenine | EC 3.5.1.9; KEGG R01959; BiGG FKYNH, U53; Rhea 13009, 13010, 13011, 13012; also called Arylformamidase; Kynurenine formamidase
rxn03362 | Aryl-formylamine amidohydrolase | H2O + 5-Hydroxy-N-formylkynurenine => Formate + H+ + 5-Hydroxykynurenine | EC 3.5.1.9; KEGG R04911
rxn19202 | formylkynureninase | H2O + N-Formyl-L-kynurenine <=> Formate + H+ + Kynurenine | EC 3.5.1.9; MetaCyc ARYLFORMAMIDASE-RXN; also called aryl-formylamine amidohydrolase; arylformamidase; formamidase I; formamidase II
rxn34212 | Arylformamidase | H2O + N-Formylkynurenine => Formate + H+ + L-Kynurenine | EC 3.5.1.9; KEGG R01959; BiGG FKYNH, U53; Rhea 13009, 13010, 13011, 13012; also called Kynurenine formamidase; N-Formyl-L-kynurenine amidohydrolase; obsolete duplicate of rxn01437
rxn41825 | unnamed reaction | H2O + N-Formyl-L-kynurenine => Formate + H+ + L-Kynurenine | EC 3.5.1.9; MetaCyc ARYLFORMAMIDASE-RXN
rxn00691 | 10-Formyltetrahydrofolate amidohydrolase | H2O + 10-Formyltetrahydrofolate => Formate + H+ + Tetrahydrofolate | EC 3.5.1.10; dG'0 -6.0 +/- 0.5 kcal/mol (eQuilibrator); KEGG R00944; MetaCyc FORMYLTHFDEFORMYL-RXN; BiGG FTHFD; Rhea 19833, 19834, 19835, 19836; also called Formyl-FH(4) hydrolase; Formyltetrahydrofolate deformylase; Formyltetrahydrofolate hydrolase; formyltetrahydrofolate deformylase
rxn16797 | (Z)-2-methylureidoacrylate peracid amidohydrolase | H2O + H+ + (Z)-2-Methylureidoacrylate peracid => CO2 + NH3 + (Z)-2-Methylperoxyaminoacrylate | EC 3.5.1.10, 3.5.1.110; KEGG R09950; MetaCyc RXN-12895; also called peroxyureidoacrylate/ureidoacrylate amidohydrolase
rxn32191 | Formyltetrahydrofolate deformylase | H2O + 10-Formyltetrahydrofolate => Formate + H+ + Tetrahydrofolate | EC 3.5.1.10; dG'0 -6.0 +/- 0.5 kcal/mol (eQuilibrator); KEGG R00944; MetaCyc FORMYLTHFDEFORMYL-RXN; BiGG FTHFD; Rhea 19833, 19834, 19835, 19836; also called 10-Formyltetrahydrofolate amidohydrolase; 10-formyltetrahydrofolate amidohydrolase; Formyl-FH(4) hydrolase; Formyltetrahydrofolate hydrolase; obsolete duplicate of rxn00691, rxn32194
rxn32194 | Formyltetrahydrofolate hydrolase | H2O + 10-Formyltetrahydrofolate => Formate + H+ + Tetrahydrofolate | EC 3.5.1.10; dG'0 -6.0 +/- 0.5 kcal/mol (eQuilibrator); KEGG R00944; MetaCyc FORMYLTHFDEFORMYL-RXN; BiGG FTHFD; Rhea 19833, 19834, 19835, 19836; also called 10-Formyltetrahydrofolate amidohydrolase; 10-formyltetrahydrofolate amidohydrolase; Formyl-FH(4) hydrolase; Formyltetrahydrofolate deformylase; obsolete duplicate of rxn00691, rxn32191
rxn48075 | 10-formyltetrahydrofolate amidohydrolase | H2O + FORMYL-THF-GLU-N <=> Formate + H+ + THF-GLU-N | EC 3.5.1.10; MetaCyc FORMYLTHFDEFORMYL-RXN
rxn02871 | Penicillin amidohydrolase | PACT + 6-Aminopenicillanate => H2O + Penicillin G | EC 3.5.1.11; dG'0 -15.5 +/- 0.7 kcal/mol (eQuilibrator); KEGG R04103
rxn06112 | Penicillin amidohydrolase | H2O + Penam <=> Carboxylic acid + 6-Aminopenicillanate | EC 3.5.1.11; KEGG R02170
rxn10063 | penicillin acylase | H2O + H+ + Penam <=> Formate + 6-Aminopenicillanate | EC 3.5.1.11; not balanced as written (MI:H:-1/R:-1|CI:-2)
rxn20507 | ampicillin acylase | H2O + PENICILLIN <=> 6-Aminopenicillanate + Carboxylates | EC 3.5.1.11; MetaCyc PENICILLIN-AMIDASE-RXN; also called alpha-acylamino-beta-lactam acylhydrolase; benzylpenicillin acylase; novozym 217; penicillin acylase
rxn00794 | Biotin-amide amidohydrolase | H2O + Biotin amide => NH3 + BIOT | EC 3.5.1.12; dG'0 -3.1 +/- 1.5 kcal/mol (dGPredictor); KEGG R01076; MetaCyc BIOTINIDASE-RXN; Rhea 13081, 13082, 13083, 13084; also called amidohydrolase biotinidase; biotinidase
rxn00795 | N6-D-Biotinyl-L-lysine amidohydrolase | H2O + Biocytin <=> L-Lysine + BIOT | EC 3.5.1.12; dG'0 0.5 +/- 0.6 kcal/mol (eQuilibrator); KEGG R01077
rxn06058 | Anilide amidohydrolase | H2O + Anilide <=> Carboxylic acid + Aniline | EC 3.5.1.13; KEGG R01862
rxn19184 | pseudocholinesterase (associated with arylacylamidase) | H2O + ANILIDE <=> Aniline + Carboxylates | EC 3.5.1.13; MetaCyc ARYL-ACYLAMIDASE-RXN; also called AAA-1; AAA-2; aryl-acylamidase; aryl-acylamide amidohydrolase
rxn00469 | N2-Acetyl-L-ornithine amidohydrolase | H2O + N-Acetylornithine <=> Acetate + Ornithine | EC 3.5.1.14, 3.5.1.16; KEGG R00669; MetaCyc ACETYLORNDEACET-RXN; Rhea 15941, 15942, 15943, 15944; also called 2-N-acetyl-L-ornithine amidohydrolase; Acetylornithinase; Acetylornithine deacetylase; N-acetylornithinase
rxn05953 | N-Acyl-L-amino-acid amidohydrolase | H2O + H+ + N-Acyl-L-amino acid <=> Carboxylic acid + L-Amino acid | EC 3.5.1.14; KEGG R01263
rxn19160 | benzamidase | H2O + H+ + N-Acylated-Amino-Acids <=> Carboxylates + L-Amino-Acids | EC 3.5.1.14; MetaCyc AMINOACYLASE-RXN; also called Acylase I; Aminoacylase I; Dehydropeptidase II; Hippuricase